Pathway: NAD(+) biosynthesis
Organism: Bacillus pumilus (strain SAFR-032)

Class: Cofactor biosynthesis

Sub-pathway: deamido-NAD(+) from nicotinate D-ribonucleotide
Step 1 of 1: Probable nicotinate-nucleotide adenylyltransferase, gene nadD (BPUM_2298), UniProt A8FFF0, EC 2.7.7.18
  nicotinate beta-D-ribonucleotide + ATP + H(+) = deamido-NAD(+) + diphosphate [RHEA:22860]
  Function: Catalyzes the reversible adenylation of nicotinate mononucleotide (NaMN) to nicotinic acid adenine dinucleotide (NaAD).
  Evidence for the pathway: by sequence model

Sub-pathway: NAD(+) from deamido-NAD(+) (ammonia route)
Step 1 of 1: NH(3)-dependent NAD(+) synthetase, gene nadE (BPUM_0289), UniProt A8F9S0, EC 6.3.1.5
  deamido-NAD(+) + NH4(+) + ATP = AMP + diphosphate + NAD(+) + H(+) [RHEA:21188]
  Evidence for the pathway: by sequence model

Sub-pathway: quinolinate from iminoaspartate
Step 1 of 1: Quinolinate synthase, gene nadA (BPUM_2425), UniProt A8FFS2, EC 2.5.1.72
  iminosuccinate + dihydroxyacetone phosphate => quinolinate + phosphate + 2 H2O + H(+) [RHEA:25888]
  Cofactors: [4Fe-4S] cluster
  Location: Cytoplasm
  Evidence for the pathway: by sequence model
